L-threonine biosynthesis in Streptococcus gordonii (strain Challis / ATCC 35105 / BCRC 15272 / CH1 / DL1 / V288)

Class: Amino-acid biosynthesis

Sub-pathway: L-threonine from L-aspartate
Step 4 of 5: Homoserine kinase, gene thrB (SGO_0802), UniProt A8AWE1, EC 2.7.1.39
  L-homoserine + ATP = O-phospho-L-homoserine + ADP + H(+) [RHEA:13985]
  Location: Cytoplasm
  Evidence for the pathway: by sequence model
